Ornithine
Sus scrofa, Comparative Toxicogenomics Database, MeSH D009952

Effects on cell and tissue processes:
- [bisphenol A affects cellular amino acid homeostasis] which results in decreased export of Ornithine, in Trophoblasts, Cell Line (PMID 32710935)
